Entpd8 (MGI:MGI:1919340)
Organism: Mus musculus
Type: Gene Ontology causal activity model

Annotated activities:
- Entpd8 acts causally upstream of or within nucleoside diphosphate biosynthetic process [direct assay: PMID 15122917]
- Entpd8 acts causally upstream of or within nucleoside monophosphate biosynthetic process [direct assay: PMID 15122917]
- Entpd8 has nucleoside diphosphate phosphatase activity [direct assay: PMID 15122917]
- Entpd8 has ribonucleoside triphosphate phosphatase activity [direct assay: PMID 15122917]
Other statements:
- Entpd8 (located in membrane) [direct assay: PMID 15122917]